Organism: Homo sapiens

Regulation collected from pathway and interaction resources:
Small molecules without a cited paper, each acts on [this gene product]: 60953 [CancerDrugsDB]

Intercellular roles and location: intracellular

Target: NSUN3
Identifier: Q9H649
Protein name: tRNA (cytosine(34)-C(5))-methyltransferase, mitochondrial